MNXR158160: reaction in the MetaNetX namespace

Reaction: Hexadecenoyl-ACP (MNXM1093162) + 7 CO2 (MNXM13) + 13 NADP(+) (MNXM5) + 7 acyl carrier protein = Acetyl-[pcp] (MNXM727672) + 7 carboxyacetyl-[acyl-carrier protein] (MNXM731937) + 13 NADPH (MNXM738702)
Not balanced or not checked.

The same reaction in each source database:
- BiGG HEXEACP: 7 Acyl carrier protein + 7 CO2 CO2 + 13 Nicotinamide adenine dinucleotide phosphate + Hexadecenoyl-ACP = Acetyl-ACP + 7 Malonyl-[acyl-carrier protein] + 13 Nicotinamide adenine dinucleotide phosphate - reduced
